OptFlux repository model iMG746: Amino Acid Metabolism
Organism: an organism that the file does not name
13 reactions and 17 genes.

1. acetylornithine transaminase (ACOTA), EC 2.6.1.11
   N2-Acetyl-L-ornithine + 2-Oxoglutarate <-> N-Acetyl-L-glutamate-5-semialdehyde + L-Glutamate  (cytoplasm)
   Genes: Mbar_A0871 or Mbar_A2386 or Mbar_A3279

2. N acetyl g glutamyl phosphate reductase (AGPR), EC 1.2.1.38
   N-Acetyl-L-glutamate-5-semialdehyde + Nicotinamide-adenine-dinucleotide-phosphate + Phosphate <-> N-Acetyl-L-glutamyl-5-phosphate + H + Nicotinamide-adenine-dinucleotide-phosphate--reduced  (cytoplasm)
   Genes: Mbar_A2001

3. N acetylglutamate synthase (ACGS), EC 2.3.1.1
   Acetyl-CoA + L-Glutamate -> N-Acetyl-L-glutamate + Coenzyme-A + H  (cytoplasm)
   Genes: Mbar_A0723 or Mbar_A0587 or Mbar_A2003

4. acetylglutamate kinase (ACGK), EC 2.7.2.8
   N-Acetyl-L-glutamate + ATP -> N-Acetyl-L-glutamyl-5-phosphate + ADP  (cytoplasm)
   Genes: Mbar_A1181

5. ornithine transacetylase (ORNTAC), EC 2.3.1.35
   N2-Acetyl-L-ornithine + L-Glutamate <-> N-Acetyl-L-glutamate + Ornithine  (cytoplasm)
   Genes: Mbar_A2003

6. glutamate 5 kinase (GLU5K), EC 2.7.2.11
   ATP + L-Glutamate -> ADP + L-Glutamate-5-phosphate  (cytoplasm)
   Genes: Mbar_A0481

7. 5 Oxoproline amidohydrolase ATP hydrolysing (OPAH), EC 3.5.2.9
   5-Oxoproline + ATP + 2 H2O <-> ADP + L-Glutamate + H + Phosphate  (cytoplasm)
   Genes: Mbar_A3345

8. chorismate mutase (CHORM), EC 5.4.99.5
   chorismate -> Prephenate  (cytoplasm)
   Genes: Mbar_A3126

9. prephenate dehydrogenase (PPND), EC 1.3.1.12
   Nicotinamide-adenine-dinucleotide + Prephenate -> 3-4-Hydroxyphenyl-pyruvate + CO2 + Nicotinamide-adenine-dinucleotide--reduced  (cytoplasm)
   Genes: Mbar_A0924

10. L-Homoserine:NAD+ oxidoreductase (HSDx)
   L-Homoserine + Nicotinamide-adenine-dinucleotide <-> L-Aspartate-4-semialdehyde + H + Nicotinamide-adenine-dinucleotide--reduced  (cytoplasm)
   Genes: Mbar_A1898

11. diphthine synthase (DIPS), EC 2.1.1.98
   S-Adenosyl-L-methionine + 2-3-Carboxy-3-aminopropyl-L-histidine -> S-Adenosyl-L-homocysteine + 2-3-Carboxy-3-methylammonio-propyl-L-histidine + H  (cytoplasm)
   Genes: Mbar_A2900

12. L-cysteinylglycine dipeptidase (AMPTASECG), EC 3.4.11.1, 3.4.11.2, 3.4.11.23
   H2O + Cys-Gly -> L-Cysteine + Glycine  (cytoplasm)
   Genes: Mbar_A2053

13. O3-Acetyl-L-serine acetate-lyase (adding hydrogen sulfide) (ACSERHS)
   O-Acetyl-L-serine + Reduced-thioredoxin + Thiosulfate -> Acetate + L-Cysteine + H + Sulfite + Oxidized-thioredoxin  (cytoplasm)
   Genes: Mbar_A2422 or Mbar_A2427